Age-Dependent Modulation of Synaptic Plasticity and Insulin Mimetic Effect of Lipoic Acid on a Mouse Model of Alzheimer’s Disease
Age-Dependent Modulation of Synaptic Plasticity and Insulin Mimetic Effect of Lipoic Acid on a Mouse Model of Alzheimer’s Disease. Harsh Sancheti, et al. PLoS One. 2013;8(7):e69830. PMC3714252, F10

The scheme shows the PI3K/Akt pathway of insulin signaling and the effects of lipoic acid on the different components investigated in this study: (A) glucose uptake, (B) total GLUT3 and GLUT4 expression, (C) translocation of GLUT3 and GLUT4 to the plasma membrane from intracellular vesicles, (D) changes in IRS-Tyr608 /IRS-Ser307 ratio, (E) activation of Akt, (F) phosphorylation of GSK3β at Ser9, and (G) synaptic plasticity.

Candidate Homo sapiens genes, from OCR of the figure and alias matching: PTEN, AKT1, PIK3R3, PIK3R4, PIK3CB, AKT3, PIK3CG, PIK3CA, IRS2, PIK3CD, PIK3R6, PIK3R5, IRS1, AKT2, IRS4, SLC2A1
